Transcription factors/ other (part 2 of 2)

Organism: Bacillus subtilis 168
Source: SubtiWiki functional category

Genes and their functions (part 2 of 2):
- lmrA (BSU_02680): regulation of lincomycin resistance
   product: transcriptional regulator
   effectors: flavonoids such as quercetin serve as inducers, binding results in release from DNA [PMID 17483215]
- lrpA (BSU_05050): repression of glyA transcription and kinB-dependent sporulation
   product: transcription regulator (Lrp family)
- lrpB (BSU_05060): repression of glyA transcription and kinB-dependent sporulation
   product: transcription regulator (Lrp family)
- lutR (BSU_34180): control of lactate utilization
   product: transcriptional repressor, (GntR family)
   reaction: transcriptional repressor of the lutA-lutB-lutC operon [PMID 19201793]
   effectors: lactate acts as molecular inducer [PMID 19201793]
- mdtR (BSU_32870): regulation of the multidrug-resistance mdtR-mdtP operon
   product: transcription repressor (MarR family)
- melR (BSU_30260): regulation of melibiose utilization
   product: transcriptional regulator (LacI family)
   reaction: represses the the melR-melE-melD-melC-melA operon in the absence of melibiose or raffinose [PMID 31138628]
- mgsR (BSU_24770): controls a subset of general stress genes
   product: transcriptional regulator
   reaction: exerts a positive or negative effect on the expression of 53 or 18 stress genes, respectively [PMID 18643936]
   modification: mgsR is subject to post-translational redox-sensitive activation by intramolecular disulfide bond formation in response to ethanol stress [PMID 22812682]; phosphorylation on R17, R95 by mcsB, this tags the protein for degradation by clpX-clpP [PMID 32477307, 30962353]
- mhqR (BSU_13670): regulation of resistance to quinones and diamide
   product: MarR family transcriptional repressor
- mntR (BSU_24520): regulation of manganese transport
   product: transcriptional regulator (DtxR family)
   reaction: dual regulatory protein, responds to heightened Mn(2+) availability by repressing the expression of uptake transporters and activating the expression of efflux proteins [PMID 40044701]
   cofactors: Mn2+ acts as co-repressor/ co-activator (according to [PMID 20408793])
   effectors: Mn2+ ions facilitate DNA binding and thus repression or activation of the genes of the MntR regulon [PMID 36674477]
- mraZ (BSU_15130): control of cell division gene expression
   product: transcription repressor of the mraZ-rsmH-ftsL-pbpB operon
   localization: nucleoid (heterogeneous) [PMID 16479537]
- mrpR (BSU_20790): control of lysis/ lysogeny of the SP beta prophage
   product: prophage SP beta master repressor
- mta (BSU_36600): regulation of multidrug-efflux transporter genes
   product: transcriptional activator (MerR family)
   localization: cytoplasm (according to Swiss-Prot)
- mtrB (BSU_22770): regulation of tryptophan biosynthesis(and translation) attenuation in the trp operon;repression of the folate operon
   product: tryptophan operon RNA-binding attenuation protein (TRAP)
   effectors: binding of tryptophan results RNA binding and thus in transcription termination
- murR (BSU_01690): regulation of muramic acid utilization
   product: transcriptional repressor
- nadR (BSU_27890): regulation of NAD biosynthesis
   product: transcriptional repressor
- nagR (BSU_35030): regulator of the nagA-nagB-nagR operon
   product: transcriptional regulator (GntR family)
   reaction: transcription repression of nagP and of the putative nagA-nagB-nagR operon in the absence of N-acetylglycosamine [PMID 24673833, 20047956, 21602348], weak repression of yflG [PMID 16207374]
   effectors: N-acetylglucosamine-6-phosphate and glucosamine-6-phosphate act as the molecular inducers [PMID 25564531, 21602348, 20047956]
   kinetics: K(D) for N-acetylglucosamine-6-phosphate: 1 mM [PMID 20047956]
- nrdR (BSU_29000): control of ribonucleotide reductase expression
   product: transcription repressor of the ribonucleotide reductase nrd operon
- nsrR (BSU_09380): repression of resD-resE-dependent genes in the absence of nitric oxide (NO)
   product: transcriptional repressor
   cofactors: Fe-S cluster, required for DNA-binding [PMID 21091510]
   effectors: nitric oxide (NO) acts as molecular inducer and results in NsrR release from its DNA targets [PMID 19006327]; [4Fe-4S]-NsrR binds around the -35 element of the nasD promoter with much higher affinity than apo-NsrR and binding of [4Fe-4S]-NsrR, but not apo-protein, is sensitive to NO [PMID 21091510]
- ntdR (BSU_10560): regulation of the ntdA-ntdB-ntdC-glcP operon
   product: transcriptional regulator (LacI family)
   reaction: transcription activation of the ntdA-ntdB-ntdC-glcP operon [PMID 17056753]
   effectors: 3,3'-neotrehalosadiamine and kanosamine act as inducers [PMID 33619155, 14612444]
- ohrR (BSU_13150): regulation of ohrA expression in response to organic peroxides
   product: transcription repressor (MarR family)
   modification: senses organic peroxides and NaOCl, released from DNA upon oxidation of an active site cysteine; S-bacillithiolated by NaOCl and CHP stress on Cys-15, this results in release from the ohrA promoter [PMID 21749987]
   localization: cytoplasm (according to Swiss-Prot)
- opcR (BSU_33840): regulation of choline uptake
   product: transcription repressor
   reaction: transcriptional repression of the opuBA-opuBB-opuBC-opuBD and opuCA-opuCB-opuCC-opuCD operons [PMID 23960087]
- padR (BSU_08340): regulation of the phenolic acid stress response
   product: transcriptional repressor
   effectors: phenolic acid acts as molecular inducer and releases PadR from the yveF-yveG-padC promoter [PMID 18326577]
   localization: cytoplasm (according to Swiss-Prot)
- paiB (BSU_32140): regulation of sporulation, degradative enzyme and motility genes
   product: transcriptional repressor
- pamR (BSU_04770): control of the ydcF-ydcG-pamR operon
   product: MarR/DUF24 family transcription factor
- perR (BSU_08730): regulation of the response to peroxide
   product: transcriptional repressor (Fur family)
   cofactors: contains an Fe2+ at the regulatory site and Zn2+ [PMID 22797754]
   effectors: responds to the presence of hydrogen peroxide [PMID 29738773]
   modification: selective metal catalyzed oxidation of two histidine residues of the regulatory site results in induction (loss of DNA-binding activity) [PMID 19508285]
   localization: cytoplasm (according to Swiss-Prot)
- pksA (BSU_17080): unknown
   product: transcriptional regulator (TetR family)
- pucR (BSU_32420): regulation of purine utilization
   product: transcriptional regulator of puc genes (PucR family)
- purR (BSU_00470): regulation of purine biosynthesis
   product: transcription repressor of the pur operon
   effectors: PRPP acts as inducer, binding results in release of PurR from the operator [PMID 10919400]; (p)ppGpp acts as an anti-inducer, prevents binding of the inducer PRPP [PMID 34967415]
   kinetics: KD for ppGpp: 4.4 µM [PMID 34967415]
- putR (BSU_03230): regulation of proline utilization
   product: transcriptional activator (PucR family)
   reaction: transcription activation of the proline utilization operon putB-putC-putP in the presence of proline  [PMID 21840319, 21964733]
   cofactors: proline acts as co-activator  [PMID 21840319]
   effectors: proline activates PutR  [PMID 21840319]
- pyrR (BSU_15470): regulation of pyrimidine biosynthesis
   product: transcriptional termination protein with minor uracil phosphoribosyltransferase activity
   EC: 2.4.2.9
   reaction: diphosphate + UMP => 5-phospho-α-D-ribose 1-diphosphate + uracil (according to UniProt)
   effectors: UMP and UTP stimulate the RNA-binding activity of PyrR, resulting of transcription termination of the pyrR-pyrP-pyrB-pyrC-pyrAA-pyrAB-pyrK-pyrD-pyrF-pyrE operon [PMID 31100987]
- qdoR (BSU_39990): control of quercetin utilization
   product: transcriptional regulator
   effectors: flavonoids such as quercetin act as molecular inducers and result in release from DNA targets [PMID 17483215, 21737930]
- rbsR (BSU_35910): regulation of ribose utilization
   product: transcriptional repressor (LacI family)
- remA (BSU_15670): control of biofilm formation
   product: regulator of the extracellular matrix genes
   reaction: binds opuAA, tapA, and epsA promoter regions (upstream of the actual promoter) to activate transcription [PMID 23646920]; binds DNA with high co-operativity due to low conserrvation of binding sites [PMID 23646920]
- rex (BSU_05970): regulation of fermentation and anaerobic respiration
   product: transcriptional repressor
   effectors: NADH (indication of low oxygen concentration) releases Rex from DNA [PMID 18485070], Rex has a very high affinity for NADH
   localization: cytoplasm (according to Swiss-Prot)
- rghR (BSU_33660): regulation of sporulation initiation
   product: transcriptional repressor (Xre family)
- rhaR (BSU_31210): control of rhamnose utilization
   product: transcriptional regulator (DeoR family)
   effectors: molecular inducer: rhamnulose-1-phosphate [PMID 26712933]
- rhgR (BSU_07010): regulation of pectin utilization
   product: transcriptional activator of the rhamnogalacturonan operon
   effectors: interaction with HPr(His)-P]] (occurs in the absence of preferred carbon sources) stimulates YesS activity [PMID 19651770]
   localization: cell membrane (according to UniProt)
- rocR (BSU_40350): transcriptional activator of arginine utilization operons
   product: transcriptional activator
   reaction: has ATPase activity: ATP + H2O => ADP + H+ + phosphate [PMID 37343703]; transcription activation at sigL-dependent promoters of rocABC, rocDEF, and rocG [PMID 37343703]
   cofactors: ornithine is required for ATPase activity and RocR-dependent transcription activation [PMID 37343703]
   effectors: ornithine is required for ATPase activity and RocR-dependent transcription activation [PMID 37343703]; ATP binding and hydrolysis are required for the formation of the transcriptionally active hexamers [PMID 37343703]
- rok (BSU_14240): control of genome organization, silencing of horizontally acquired genes
   product: chromosomal loop anchor
   reaction: binds to extended regions of the B. subtilis genome that are characterized by a high A+T content and are known or believed to have been acquired by horizontal gene transfer [PMID 21085634]
   effectors: activity is modulated by interaction with dnaA [PMID 27902860]
- scoC (BSU_09990): transition state regulator
   product: transcriptional repressor (MarR family)
   effectors: activity is inhibited in an unknown way by prkA (possibly phosphorylation) [PMID 25983726]; DNA binding is affected by dnmA-mediated DNA methylation [PMID 32324221]
   modification: phosphorylated on Arg-3 [PMID 22517742]
- sdpR (BSU_33790): regulation of protection against sdpC
   product: transcriptional regulator (ArsR family)
   effectors: sdpI binds and sequesters sdpR if extracellular sdpC is present, this results in induction of the sdpR-sdpI operon [PMID 16469701]
   localization: cytoplasm (according to Swiss-Prot)
- senS (BSU_08810): regulation of extracellular enzyme genes
   product: transcriptional regulator
- sinR (BSU_24610): control of biofilm formation
   product: transcriptional regulator (Xre family)
   reaction: transcription regulator of biofilm genes, acts as a true repressor of the tapA-sipW-tasA operon and as an anti-activator (prevents binding of the activator protein remA) of the epsA-epsB-epsC-epsD-epsE-epsF-epsG-epsH-epsI-epsJ-epsK-epsL-epsM-epsN-epsO operon [PMID 23646920]
   effectors: sinI and slrA are antagonists to sinR [PMID 19788541]; slrR is an antagonist of sinR, but also acts as cofactor for sinR resulting in binding to sites within the fliE and fliI open reading frames and to premature stopp of transcription elongation [PMID 39869797, 20351052]
- sknR (BSU_26350): control of prophage gene expression
   product: transcriptional repressor (Xre family)
   reaction: binds the yqaF promoter region to repress transcription of the yqaF-yqdA-yqaG-yqaH-yqaI-yqaJ-yqaK-yqaL-yqaM-yqzO-yqaN operon [PMID 20889742]
   essential: yes
- slrC (BSU_38220): control of slrA expression
   product: transcription repressor (TetR family)
- slrR (BSU_34380): regulation of initiation of biofilm formation and of autolysis
   product: transcriptional regulator (Xre family), slrA antagonist
   reaction: slrR binds to and inhibits the activity of slrA, slrA indirectly stimulates the synthesis of slrR by interacting with sinR; slrR can bind to sinR and sinR directly represses the transcription of slrR; slrR indirectly derepresses its own gene. The heterocomplex of slrR-sinR binds within the fliE and fliI open reading frames to prevent transcription elongation [PMID 40187681, 19788541, 20923420, 20351052]; repression of transcription of  lytA-lytB-lytC and lytF [PMID 20351052]; autocleavage [PMID 20923420]
   effectors: interaction with sinR triggers binding of SlrR to the promoters of lytA-lytB-lytC and lytF, resulting in their repression [PMID 20351052]
   modification: subject to self-cleavage via a LexA-like autopeptidase, this involves clpC and requires degU [PMID 26819068, 20923420]
- splA (BSU_13920): regulation of the splA-splB operon
   product: transcriptional regulator
- spoIIID (BSU_36420): regulation of mother cell gene expression
   product: transcriptional regulator
   reaction: binds its DNA targets as a monomeric protein (possible due to the two DNA-binding motifs) [PMID 20061473]
- spoVT (BSU_00560): regulation of forespore gene expression
   product: transcriptional regulator
   localization: Cytoplasm (Homogeneous) [PMID 16479537]
- spx (BSU_11500): negative and positive regulator of many genes
   product: transcriptional regulator Spx
   reaction: transcriptional regulator of many genes in response to thiol specific oxidative stress (transcription activator of trxA and trxB); in addition, Spx inhibits transcription by binding to the C-terminal domain of the alpha subunit of RNAP (rpoA), disrupting complex formation between RNAP and certain transcriptional activator proteins like resD and comA; in response to thiol specific oxidative stress, Spx can also activate transcription, making it a general regulator that exerts both positive and negative control over transcription initiation; involved in competence regulation [PMID 11703662]; inhibits expression of translation-related genes during heat stress [PMID 30480837]
   modification: Cysteine oxidation of CXXC motif; phosphorylation on R14, R91, R100, R112 by McsB, dephosphosphorylation by YwlE [PMID 30962353]
   localization: cytoplasm (according to UniProt)
- thrR (BSU_27910): control of threonine biosynthesis
   product: transcription repressor of threonine biosynthetic genes
   reaction: control of the threonine biosynthetic genes (hom-thrC-thrB and thrD) [PMID 27260660]
   effectors: lysine and cysteine (indirectly) inhibit DNA-binding activity of ThrR [PMID 27260660]
- tilS (BSU_00670): tRNA modification, control of ftsH expression
   product: tRNAIle-lysidine synthetase
   EC: 6.3.4.19
   reaction: modifies C34 at the wobble position of tRNA2Ile to lysidine; ATP + cytidine34 in tRNAIle2 + L-lysine => AMP + diphosphate + H+ + lysidine34 in tRNAIle2 (according to UniProt)
   localization: Cytoplasm (Homogeneous) [PMID 16479537]
   essential: yes
- tnrA (BSU_13310): regulation of nitrogen assimilation
   product: transcription activator/ repressor (MerR family)
   effectors: feedback-inhibited glnA prevents tnrA from DNA binding
   localization: membrane-associated via nrgA-nrgB under conditions of poor nitrogen supply [PMID 21435182]
- treR (BSU_07820): regulation of trehalose utilization
   product: transcription repressor (GntR family)
- xre (BSU_12510): regulation of PBSX prophage gene expression
   product: transcriptional repressor (Xre family)
   essential: yes
- xylR (BSU_17590): regulation of xylan and xylose utilization
   product: transcriptional repressor
   reaction: transcription repression of the xylA-xylB and the xynP-xynB operons
   effectors: inducer: xylose
- ycbG (BSU_02500): regulation of glucarate/galactarate utilization
   product: transcription regulator (GntR family)
- ycnK (BSU_03960): regulation of copper uptake
   product: transcription repressor, DeoR family
   reaction: repression of ycnK-ycnJ-ycnI expression in the presence of excess copper [PMID 22904286, 19168619]
   cofactors: copper acts as corepressor [PMID 19168619]
- yetL (BSU_07220): regulation of yetM expression
   product: transcription repressor (MarR family)
   effectors: inducers: flavonoids of kaempferol, apigenin, and luteolin [PMID 19329649]
- yfmP (BSU_07390): regulation of the yfmP-yfmO operon
   product: transcription repressor (MerR family)
- yhdQ (BSU_09560): unknown
   product: transcriptional regulator (MerR family)
- ykrK (BSU_13480): regulation of membrane protein quality control
   product: transcription repressor of htpX
- yodB (BSU_19540): regulation of quinone and diamide detoxification
   product: MarR/DUF24 family transcription repressor
   effectors: responds distinctly to diamide or methyl-p-benzoquinone [PMID 27531959]
   modification: redox-controlled by intersubunit disulfide formation of Cys6 and Cys101' in response to quinones and diamide
- yofA (BSU_18420): control of ftsW expression
   product: transcriptional activator (LysR family)
   localization: cytoplasm (according to Swiss-Prot)
- yplP (BSU_21780): required for survival at low temperatures
   product: transcriptional activator (for sigL-dependent promoter)
- ytrA (BSU_30460): control of cell envelope stress responses
   product: transcriptional repressor (GntR family)
- zur (BSU_25100): regulation of zinc homeostasis(zagA, znuA-znuC-znuB)
   product: transcriptional repressor (Fur family)
   effectors: sequential binding of zinc (two atoms per monomer) results in the activation of Zur dimer and thus in repression of the genes of the Zur regulon [PMID 21821657]; zinc binding is negatively co-operative resulting in step-wise induction of the genes of the Zur regulon upon zinc depletion [PMID 27561249]
   modification: phosphorylated on ser/ thr/ tyr [PMID 16493705]
   localization: information on binding sites can be found in the PRODORIC2 database
